Pathway: ubiquinone biosynthesis
Organism: Danio rerio (Zebrafish) (Brachydanio rerio)

Class: Cofactor biosynthesis

Member: Ubiquinone biosynthesis protein COQ4 homolog, mitochondrial, gene coq4, UniProt A9JR86, EC 4.1.1.130
  a 4-hydroxy-3-methoxy-5-(all-trans-polyprenyl)benzoate + H(+) = a 2-methoxy-6-(all-trans-polyprenyl)phenol + CO2 [RHEA:81179]
  Cofactors: Zn(2+)
  Location: Mitochondrion inner membrane; Peripheral membrane protein; Matrix side
  Evidence for the pathway: by sequence model
Member: 2-methoxy-6-polyprenyl-1,4-benzoquinol methylase, mitochondrial, gene coq5, UniProt Q66L51, EC 2.1.1.201
  a 2-methoxy-6-(all-trans-polyprenyl)benzene-1,4-diol + S-adenosyl-L-methionine = a 5-methoxy-2-methyl-3-(all-trans-polyprenyl)benzene-1,4-diol + S-adenosyl-L-homocysteine + H(+) [RHEA:28286]
  Location: Mitochondrion inner membrane; Peripheral membrane protein; Matrix side
  Function: Methyltransferase required for the conversion of 2-polyprenyl-6-methoxy-1,4-benzoquinol (DDMQH2) to 2-polyprenyl-3-methyl-6-methoxy-1,4-benzoquinol (DMQH2).
  Evidence for the pathway: by sequence model
Member: Ubiquinone biosynthesis monooxygenase COQ6, mitochondrial, gene coq6, UniProt F1RAX8, EC 1.14.15.45, 1.14.15.46
  a 4-hydroxy-3-(all-trans-polyprenyl)benzoate + 2 reduced [2Fe-2S]-[ferredoxin] + O2 + 2 H(+) = a 3,4-dihydroxy-5-(all-trans-polyprenyl)benzoate + 2 oxidized [2Fe-2S]-[ferredoxin] + H2O [RHEA:81195]
  a 2-methoxy-6-(all-trans-polyprenyl)phenol + 2 reduced [2Fe-2S]-[ferredoxin] + O2 + 2 H(+) = a 2-methoxy-6-(all-trans-polyprenyl)benzene-1,4-diol + 2 oxidized [2Fe-2S]-[ferredoxin] + H2O [RHEA:81183]
  Cofactors: FAD
  Location: Mitochondrion inner membrane; Peripheral membrane protein; Matrix side. Golgi apparatus. Cell projection
  Function: FAD-dependent monooxygenase required for two non-consecutive steps during ubiquinone biosynthesis. Required for the C5-ring hydroxylation during ubiquinone biosynthesis by catalyzing the hydroxylation of 4-hydroxy-3-(all-trans-polyprenyl)benzoic acid to 3,4-dihydroxy-5-(all-trans-polyprenyl)benzoic acid. Also acts downstream of coq4, for the C1-hydroxylation during ubiquinone biosynthesis by catalyzing the hydroxylation of 2-methoxy-6-(all-trans-polyprenyl)phenol to 2-methoxy-6-(all-trans-polyprenyl)benzene-1,4-diol. The electrons required for the hydroxylation reaction are funneled indirectly to coq6 from NADPH via a ferredoxin/ferredoxin reductase system.
  Evidence for the pathway: by sequence model
Member: Atypical kinase COQ8A, mitochondrial, gene coq8a, UniProt Q5RGU1, EC 2.7.-.-
  Regulation: Autoinhibited by the N-terminal domain, containing the KxGQ motif, that completely occludes the typical substrate binding pocket. Nucleotide-binding relieves inhibition.
  Location: Mitochondrion membrane; Single-pass membrane protein
  Function: Atypical kinase involved in the biosynthesis of coenzyme Q, also named ubiquinone, an essential lipid-soluble electron transporter for aerobic cellular respiration (By similarity). Its substrate specificity is still unclear: may act as a protein kinase that mediates phosphorylation of COQ3 (By similarity). According to other reports, acts as a small molecule kinase, possibly a lipid kinase that phosphorylates a prenyl lipid in the ubiquinone biosynthesis pathway, as suggested by its ability to bind coenzyme Q lipid intermediates (By similarity). However, the small molecule kinase activity was not confirmed by another publication (By similarity). Shows an unusual selectivity for binding ADP over ATP (By similarity).
  Evidence for the pathway: by similarity
Member: Atypical kinase COQ8B, mitochondrial, gene coq8b, UniProt A3QJU3, EC 2.7.-.-
  Location: Mitochondrion membrane; Single-pass membrane protein. Cytoplasm, cytosol. Cell membrane
  Function: Atypical kinase involved in the biosynthesis of coenzyme Q, also named ubiquinone, an essential lipid-soluble electron transporter for aerobic cellular respiration. Its substrate specificity is still unclear: may act as a protein kinase that mediates phosphorylation of COQ3 (By similarity). According to other reports, acts as a small molecule kinase, possibly a lipid kinase that phosphorylates a prenyl lipid in the ubiquinone biosynthesis pathway, as suggested by its ability to bind coenzyme Q lipid intermediates (By similarity). However, the small molecule kinase activity was not confirmed by another publication. Required for podocyte migration (By similarity).
  Evidence for the pathway: by similarity
Member: NAD(P)H oxidoreductase RTN4IP1, mitochondrial, gene rtn4ip1, UniProt Q7T3C7, EC 1.6.5.-
  a 3-demethylubiquinone + NADH + 2 H(+) = a 3-demethylubiquinol + NAD(+) [RHEA:83235]
  a 3-demethylubiquinone + NADPH + 2 H(+) = a 3-demethylubiquinol + NADP(+) [RHEA:83239]
  3-demethylubiquinone-10 + NADH + 2 H(+) = 3-demethylubiquinol-10 + NAD(+) [RHEA:83243]
  3-demethylubiquinone-10 + NADPH + 2 H(+) = 3-demethylubiquinol-10 + NADP(+) [RHEA:83247]
  Location: Mitochondrion matrix. Mitochondrion outer membrane
  Evidence for the pathway: by similarity
Member: UbiA prenyltransferase domain-containing protein 1, gene ubiad1, UniProt E7FB98, EC 2.5.1.-, 2.5.1.39
  menadiol + (2E,6E,10E)-geranylgeranyl diphosphate => menaquinol-4 + diphosphate [RHEA:74083]
  all-trans-decaprenyl diphosphate + 4-hydroxybenzoate => 4-hydroxy-3-(all-trans-decaprenyl)benzoate + diphosphate [RHEA:44564] PMID:23374346
  Location: Endoplasmic reticulum membrane; Multi-pass membrane protein. Golgi apparatus membrane; Multi-pass membrane protein. Mitochondrion membrane; Multi-pass membrane protein
  Evidence for the pathway: by similarity
